# CtsR regulon

Organism: Geobacillus kaustophilus HTA426
Source: RegPrecise 3
Regulator type: Transcription factor
Regulation mode: repressor
Size: 8 genes in 4 operons
Method: comparative genomics reconstruction; positions are relative to the first gene's start codon

Regulated operons:
Operon clpP
  Site: TTTGACC-(3)-ATTGACC at -77 (score 0.6)
  clpP (GK3062): ATP-dependent Clp protease proteolytic subunit (EC 3.4.21.92)
Operon clpE
  Site: AGTCAAA-(3)-GGTCAAA at -87 (score 8.4)
  clpE (GK0968): ATP-dependent Clp protease (class III stress gene)
Operon clpB
  Site: AGTCAAA-(3)-GGTCAAA at -30 (score 8.4)
  clpB (GK0799): Class III stress response-related ATPase
Operon ctsR-mcsA-mcsB-clpC-radA
  Site: GGTCAAA-(3)-AGTCAAA at -100 (score 8.4)
  ctsR (GK0075): Transcriptional repressor of class III stress genes, CtdR fsmily
  mcsA (GK0076): Modulator of heat shock repressor CtsR, McsA
  mcsB (GK0077): Tyrosine kinase McSB, modulator of heat shock repressor CtsR
  clpC (GK0078): class III stress response-related ATPase, AAA+ superfamily
  radA (GK0079): DNA repair protein RadA

Biological process: Heat shock response
Effector: Heat shock
Regulator family: CtsR
Regulator locus tag: GK0075
Regulog: CtsR - Bacillales
